SH3BGRL3
Organism: Homo sapiens

Complexes listed under this subunit:
HT_DM_Cluster44: FEZF1, AKR1B10, SH3BGRL, NPM3, NPM1, AKR1A1, AKR1B1, AKR1C4, TALDO1, AKR1C3, PREP, AKR1D1, AKR1C2, SH3BGR, AKR1C1, PREPL, NPM2, SH3BGRL3, SH3BGRL2, CARHSP1, NR2E1, CSDC2 [Compleat; PMID 22036573]